MNXR123003: 3,7,3'-trimethylquercetagetin 6-methyltransferase

Reaction: S-adenosyl-L-homocysteine (MNXM1102167) + chrysosplenetin (MNXM14488) + H(+) (MNXM1) = S-adenosyl-L-methionine (MNXM1363767) + chrysosplenol C (MNXM9971)
Mass and charge balanced.
Compounds:
- S-adenosyl-L-homocysteine (MNXM1102167; chebi:57856), C14H20N6O5S, charge 0, SMILES NC1=NC=NC2=C1N=CN2[C@@H]1O[C@H](CSCC[C@H]([NH3+])C(=O)[O-])[C@@H](O)[C@H]1O
- chrysosplenetin (MNXM14488; chebi:3689), C19H18O8, charge 0, SMILES COC1=CC2=C(C(=O)C(OC)=C(C3=CC(OC)=C(O)C=C3)O2)C(O)=C1OC
- H(+) (MNXM1; mnx:PROTON), H, charge 1, SMILES [H+]
- S-adenosyl-L-methionine (MNXM1363767; chebi:59789), C15H23N6O5S, charge 1, SMILES C[S+](CC[C@H]([NH3+])C(=O)[O-])C[C@H]1O[C@@H](N2C=NC3=C2N=CN=C3N)[C@H](O)[C@@H]1O
- chrysosplenol C (MNXM9971; chebi:3690), C18H16O8, charge 0, SMILES COC1=C(O)C=CC(C2=C(OC)C(=O)C3=C(O)C(O)=C(OC)C=C3O2)=C1
EC numbers: 2.1.1

The same reaction in each source database:
- MetaCyc RXN-9817 (3,7,3'-trimethylquercetagetin 6-methyltransferase): S-adenosyl-L-methionine + 3,7,3'-trimethylquercetagetin => H+ + 3,6,7,3'-tetramethylquercetagetin + S-adenosyl-L-homocysteine
- ModelSEED rxn25855 (RXN-9817.c; 3,7,3'-trimethylquercetagetin 6-methyltransferase): S-Adenosyl-L-methionine + Chrysosplenol C = S-Adenosyl-homocysteine + H+ + Chrysosplenetin
